Reaction: 2 decanoyl-CoA + 6 dodecanoyl-CoA + 10 tetradecanoyl-CoA + 5 octadecanoyl-CoA + 27 hexadecanoyl-CoA + 24 (9Z)-octadecenoyl-CoA + 17 hexadecenoyl-CoA + 1,2-Diacylglycerol, yeast-specific + 9 Octadecynoyl-CoA = 100 CoA + Triglyceride
Not balanced or not checked.

The same reaction in each source database:
- ModelSEED: 0.27 Palmitoyl-CoA + 0.05 strcoa + 0.06 Lauroyl-CoA + 0.1 Myristoyl-CoA + 0.02 Decanoyl-CoA + 0.01 1,2-Diacylglycerol, yeast-specific + 0.17 Hexadecenoyl-CoA + 0.09 Octadecynoyl-CoA + 0.24 Octadecenoyl-CoA = CoA + 0.01 Triglyceride

Names: triglycerol synthesis; TRIGS_SC

Source identifiers: ModelSEED rxn09491
MetaNetX MNXR144632
